Curated chemical-gene interactions, Comparative Toxicogenomics Database
Organism: Rattus norvegicus

The compound results in increased expression of protein:
- Hmox1 (PMID 20633106)

Interactions in context:
- the compound promotes the reaction [sodium arsenite results in increased expression of HMOX1 protein] (PMID 20633106)
- sodium arsenite promotes the reaction [the compound results in increased expression of HMOX1 protein] (PMID 20633106)

Effects on cell and tissue processes:
- the compound promotes the reaction [sodium arsenite results in increased membrane lipid catabolic process], in Substantia Nigra (PMID 20633106)
- the compound results in increased membrane lipid catabolic process, in Brain (PMID 20633106)
- the compound results in increased membrane lipid catabolic process, in Substantia Nigra (PMID 20633106)
- sodium arsenite promotes the reaction [the compound results in increased membrane lipid catabolic process], in Substantia Nigra (PMID 20633106)
- the compound affects response to oxidative stress, in Brain (PMID 20633106)
- the compound affects response to oxidative stress, in Substantia Nigra (PMID 20633106)
- the compound promotes the reaction [sodium arsenite affects response to oxidative stress], in Substantia Nigra (PMID 20633106)
- sodium arsenite promotes the reaction [the compound affects response to oxidative stress], in Substantia Nigra (PMID 20633106)
- the compound results in increased response to sodium arsenite, in Substantia Nigra (PMID 20633106)

Compound: ferrous citrate (MeSH C016600)
